Protein-Red-Disulfides (cpd27953) in ModelSEED biochemistry

formula C6H13N3O2R3S2, charge 2; SMILES *[NH2+][C@@H](CS)C(=O)N*[NH2+][C@@H](CS)C(*)=O

Synonyms: a protein with reduced L-cysteine residues; a protein with reduced SH groups; a protein with reduced sulfide groups; protein with reduced SH groups

MetaCyc Protein-Red-Disulfides

Formed in:
- Proteins-with-incorrect-disulfides + a [reduced DsbC protein] <=> Protein-Red-Disulfides + an [oxidized DsbC protein] (rxn57382)
- Protein-Ox-Disulfides + Red-Glutaredoxins <=> Ox-Glutaredoxins + Protein-Red-Disulfides (rxn57490)
- Proteins-with-incorrect-disulfides + a [reduced DsbG protein] <=> Protein-Red-Disulfides + an [oxidized DsbG protein] (rxn58053)
- 2 GSH + Protein-Ox-Disulfides <=> Protein-Red-Disulfides (rxn58831)
- Phytonadiol + Protein-Ox-Disulfides <=> Vitamin K1 + Protein-Red-Disulfides (rxn59794)
- H2O + Vitamin K1 + Protein-Ox-Disulfides <=> Vitamin K1 oxide + Protein-Red-Disulfides (rxn60151)
Consumed in:
- Protein-Red-Disulfides <=> 2 H+ + Protein-Ox-Disulfides (rxn19573)
- ATP + peroxiredoxin-(S-hydroxy-S-oxocysteine) + Protein-Red-Disulfides <=> ADP + Phosphate + peroxiredoxin-(S-hydroxycysteine) + Protein-Ox-Disulfides (rxn57113)
- Protein-Red-Disulfides + a [disulfide-bond carrier protein] carrying a disulfide bond <=> Protein-Ox-Disulfides + a [disulfide-bond carrier protein] with reduced L-cysteine residues (rxn57448)
- Protein-Red-Disulfides + a [protein disulfide isomerase] carrying a disulfide bond <=> Protein-Ox-Disulfides + a [protein disulfide isomerase] with reduced L-cysteine residues (rxn58003)
- NAD-P-OR-NOP + Protein-Red-Disulfides <=> H+ + NADH-P-OR-NOP + Protein-Ox-Disulfides (rxn60225)